# salicylate---CoA ligase
EC 6.2.1.65
Class: Ligases > Forming carbon-sulfur bonds > Acid-thiol ligases
Systematic name: salicylate:CoA ligase (AMP-forming)
Also called: sdgA (gene name)

[Reaction]
- ATP + salicylate + CoA = AMP + diphosphate + 2-hydroxybenzoyl-CoA (overall reaction)
- (1a) ATP + salicylate = diphosphate + (2-hydroxybenzoyl)adenylate
- (1b) (2-hydroxybenzoyl)adenylate + CoA = AMP + 2-hydroxybenzoyl-CoA

[Reactions in KEGG]
- ATP + Salicylate <=> (Salicyl)adenylate + Diphosphate (R12640)
- ATP + Salicylate + CoA <=> AMP + Diphosphate + 2-Hydroxybenzoyl-CoA (R12642)
- (Salicyl)adenylate + CoA <=> AMP + 2-Hydroxybenzoyl-CoA (R12641)

[Substrates]
- ATP; salicylate; CoA; (2-hydroxybenzoyl)adenylate

[Products]
- AMP; diphosphate; 2-hydroxybenzoyl-CoA; (2-hydroxybenzoyl)adenylate

[Comment]
- The enzyme, characterized from the bacteria Thauera aromatica and Streptomyces sp. WA46, participates in a salicylate degradation pathway. It activates salicylate by its adenylation to (2-hydroxybenzoyl)adenylate, followed by the transfer of the activated compound to coenzyme A.

[Orthologs]
- salicylate---CoA ligase (sagA, K24408)

[History]
- EC 6.2.1.65 created 2020

[References]
- Bonting CF and Fuchs G. Anaerobic metabolism of 2-hydroxybenzoic acid (salicylic acid) by a denitrifying  bacterium. Arch Microbiol 165:402-8 (1996) PMID:8661934
- Ishiyama D et al. Novel pathway of salicylate degradation by Streptomyces sp. strain WA46. Appl Environ Microbiol 70:1297-306 (2004) PMID:15006746
